phosphoribulosylformimino-AICAR-phosphate (cpd02991) in ModelSEED biochemistry

formula C15H21N5O15P2, charge -4, mass 575.0; SMILES NC(=O)c1ncn([C@@H]2O[C@H](COP(=O)([O-])[O-])[C@@H](O)[C@H]2O)c1N=CNCC(=O)[C@H](O)[C@H](O)COP(=O)([O-])[O-]; InChIKey BLKFNHOCHNCLII-GHVQHMAVSA-J

Synonyms: 5-[(5-O-phosphonato-1-deoxy-D-ribulos-1-ylimino)methylamino]-1-(5-O-phosphonato-beta-D-ribosyl)imidazole-4-carboxamide; 5-[(5-Phospho-1-deoxy-D-ribulos-1-ylamino)methylideneamino]-1-(5-phospho-beta-D-ribosyl)imidazole-4-carboxamide; 5-[(5-Phospho-1-deoxyribulos-1-ylamino)methylideneamino]-1-(5- phosphoribosyl)imidazole-4-carboxamide; 5-[(5-Phospho-1-deoxyribulos-1-ylamino)methylideneamino]-1-(5-phosphoribosyl)imidazole-4-carboxamide; 5-[(5-phospho-1-deoxy-D-ribulos-1-ylimino)methylamino]-1-(5-phospho-beta-D-ribosyl)imidazole-4-carboxamide; 5-[(5-phospho-1-deoxy-beta-D-ribulos-1-ylamino)methylideneamino]-1-(5-phosphoribosyl)imidazole-4-carboxamide; 5-[(5-phospho-1-deoxyribulos-1-ylamino)methylideneamino]-1-(5-phosphoribosyl)imidazole-4-carboxamide; N-(5'-Phospho-D-1'-ribulosylformimino)-5-amino-1-(5''-phospho-D- ribosyl)-4-imidazolecarboxamide

KEGG C04916; MetaCyc PHOSPHORIBULOSYL-FORMIMINO-AICAR-P; ChEBI 58525; BiGG prlp

Formed in:
- phosphoribosylformiminoaicar-phosphate <=> phosphoribulosylformimino-AICAR-phosphate (rxn03175, EC 5.3.1.16)
Consumed in:
- L-Glutamine + phosphoribulosylformimino-AICAR-phosphate => L-Glutamate + D-erythro-imidazol-glycerol-phosphate + AICAR (rxn03135, EC 2.4.2.-, 4.1.3.-)
- H2O + phosphoribulosylformimino-AICAR-phosphate <=> AICAR + 5'-Phospho-D-1-ribulosylformimine (rxn06761, EC 3.5.1.-)
- Glutamine + phosphoribulosylformimino-AICAR-phosphate => H2O + L-Glutamate + imidazole acetol-phosphate + AICAR (rxn33998, EC 2.4.2.-, 4.2.1.19)
- NH3 + phosphoribulosylformimino-AICAR-phosphate => H2O + H+ + D-erythro-imidazol-glycerol-phosphate + AICAR (rxn47493)